# (Gal)2 (GalNAc)3 (Kdn)1 (Neu5Ac)1 (Ser)1
KEGG glycan G04465

Properties:
- Mass: 1475.3 (Ser)
- Composition: (Gal)2 (GalNAc)3 (Kdn)1 (Neu5Ac)1 (Ser)1

Cross-references:
- CCSD
- GlyTouCan: G98576TE
- JCGGDB: JCGG-STR030524
